GRIPAP1 (GRIP1 associated protein 1)
Signalling relations curated in SPIKE. Organism: Homo sapiens.

Interacts with: ARL15 (IP) [PMID 16169070]